Organism: Gossypium hirsutum
Source: GreenCells (part 2 of 3)
Tissue: ovule

Markers from single-cell data (mRNA), continued:
- evm.TU.Gh_D05G1970
- evm.TU.Gh_D04G0735
- evm.TU.Gh_A02G0280
- evm.TU.Gh_A06G1786
- evm.TU.Gh_A09G1847
- evm.TU.Gh_D11G0208
- evm.TU.Gh_A02G1667
- evm.TU.Gh_A10G0550
- evm.TU.Gh_A13G1526
- evm.TU.Gh_A07G2007
- evm.TU.Gh_A02G0905
- evm.TU.Gh_D04G0668
- evm.TU.Gh_D04G1209
- evm.TU.Gh_A04G0528
- evm.TU.Gh_A11G0174
- evm.TU.Gh_D08G2188
- evm.TU.Gh_A10G1401
- evm.TU.Gh_A06G0360
- evm.TU.Gh_A02G0513
- evm.TU.Gh_A06G0268
- evm.TU.Gh_D09G0874
- evm.TU.Gh_D01G2338
- evm.TU.Gh_D13G0653
- evm.TU.Gh_D06G0073
- evm.TU.Gh_D02G0785
- evm.TU.Gh_D06G2129
- evm.TU.Gh_A03G1389
- evm.TU.Gh_D07G0510
- evm.TU.Gh_A03G1454
- evm.TU.Gh_D13G2469
- evm.TU.Gh_A01G0086
- evm.TU.Gh_D02G1978
- evm.TU.Gh_D06G1742
- evm.TU.Gh_D06G1959
- evm.TU.Gh_A01G1362
- evm.TU.Gh_D03G1247
- evm.TU.Gh_A12G2685
- evm.TU.Gh_D07G2228
- evm.TU.Gh_D01G0630
- evm.TU.Gh_D04G0228
- evm.TU.Gh_A06G1599
- evm.TU.Gh_D12G0534
- evm.TU.Gh_D12G2751
- evm.TU.Gh_A05G3396
- evm.TU.Gh_D08G0309
- evm.TU.Gh_A11G3003
- evm.TU.Gh_D13G1857
- evm.TU.Gh_D04G0168
- evm.TU.Gh_A12G0467
- evm.TU.Gh_A10G2089
- evm.TU.Gh_A06G0101
- evm.TU.Gh_D02G1998
- evm.TU.Gh_D02G1796
- evm.TU.Gh_A03G0670
- evm.TU.Gh_D02G0433
- evm.TU.Gh_A08G2303
- evm.TU.Gh_D03G1619
- evm.TU.Gh_D13G2183
- evm.TU.Gh_A02G0458
- evm.TU.Gh_A02G0743
- evm.TU.Gh_D03G1797
- evm.TU.Gh_D04G0931
- evm.TU.Gh_A05G2864
- evm.TU.Gh_A06G1950
- evm.TU.Gh_Sca010971G01
- evm.TU.Gh_A11G0901
- evm.TU.Gh_D05G1417
- evm.TU.Gh_D02G2083
- evm.TU.Gh_A13G0720
- evm.TU.Gh_D02G2020
- evm.TU.Gh_D10G1661
- evm.TU.Gh_D02G0287
- evm.TU.Gh_D10G2622
- evm.TU.Gh_D11G1338
- evm.TU.Gh_A08G2253
- evm.TU.Gh_A10G0023
- evm.TU.Gh_A12G1634
- evm.TU.Gh_A10G0230
- evm.TU.Gh_D02G1083
- evm.TU.Gh_A03G2186
- evm.TU.Gh_A06G1095
- evm.TU.Gh_D04G0673
- evm.TU.Gh_A04G1083
- evm.TU.Gh_D02G1068
- evm.TU.Gh_D12G1454
- evm.TU.Gh_A01G1504
- evm.TU.Gh_A05G3781
- evm.TU.Gh_D09G1550
- evm.TU.Gh_A05G1705
- evm.TU.Gh_A06G0249
- evm.TU.Gh_A08G0687
- evm.TU.Gh_A12G2037
- evm.TU.Gh_D10G0209
- evm.TU.Gh_A09G0852
- evm.TU.Gh_D13G1789
- evm.TU.Gh_D12G2576
- evm.TU.Gh_D02G2153
- evm.TU.Gh_A04G0733
- evm.TU.Gh_D05G0968
- evm.TU.Gh_A05G0593
- evm.TU.Gh_A04G0806
- evm.TU.Gh_A12G2322
- evm.TU.Gh_A10G1503
- evm.TU.Gh_D13G0702
- evm.TU.Gh_D12G1903
- evm.TU.Gh_A05G0386
- evm.TU.Gh_D12G2825
- evm.TU.Gh_A12G0366
- evm.TU.Gh_D10G1749
- evm.TU.Gh_A05G3341
- evm.TU.Gh_A12G1815
- evm.TU.Gh_D11G2472
- evm.TU.Gh_D08G1450
- evm.TU.Gh_A05G2101
- evm.TU.Gh_A09G1740
- evm.TU.Gh_D02G1890
- evm.TU.Gh_A12G1153
- evm.TU.Gh_A11G2003
- evm.TU.Gh_D07G0061
- evm.TU.Gh_A07G0399
- evm.TU.Gh_A07G1085
- evm.TU.Gh_A04G0089
- evm.TU.Gh_A01G0417
- evm.TU.Gh_D08G0429
- evm.TU.Gh_A09G0977
- evm.TU.Gh_D10G1158
- evm.TU.Gh_D12G2215
- evm.TU.Gh_A11G1636
- evm.TU.Gh_D01G0297
- evm.TU.Gh_D05G3481
- evm.TU.Gh_D01G1749
- evm.TU.Gh_A08G2296
- evm.TU.Gh_D04G1352
- evm.TU.Gh_A02G1100
- evm.TU.Gh_D09G0052
- evm.TU.Gh_A05G3812
- evm.TU.Gh_D13G2478
- evm.TU.Gh_D07G0693
- evm.TU.Gh_D04G0644
- evm.TU.Gh_D11G2571
- evm.TU.Gh_D07G0979
- evm.TU.Gh_D06G1034
- evm.TU.Gh_A09G1745
- evm.TU.Gh_A11G1001
- evm.TU.Gh_D12G1273
- evm.TU.Gh_D10G2624
- evm.TU.Gh_D10G1130
- evm.TU.Gh_A09G0334
- evm.TU.Gh_A07G0842
- evm.TU.Gh_A09G0676
- evm.TU.Gh_A01G0286
- evm.TU.Gh_D08G0425
- evm.TU.Gh_A09G2056
- evm.TU.Gh_A02G0870
- evm.TU.Gh_A07G0413
- evm.TU.Gh_D04G1272
- evm.TU.Gh_D13G1925
- evm.TU.Gh_D08G2355
- evm.TU.Gh_D04G0913
- evm.TU.Gh_D07G1044
- evm.TU.Gh_A10G1329
- evm.TU.Gh_A11G1004
- evm.TU.Gh_A08G0696
- evm.TU.Gh_D07G1259
- evm.TU.Gh_A07G0652
- evm.TU.Gh_A09G1001
- evm.TU.Gh_D10G0761
- evm.TU.Gh_D13G1761
- evm.TU.Gh_D03G1109
- evm.TU.Gh_D05G1560
- evm.TU.Gh_A13G1746
- evm.TU.Gh_D04G0448
- evm.TU.Gh_D05G1651
- evm.TU.Gh_D05G1567
- evm.TU.Gh_A03G1721
- evm.TU.Gh_D11G0025
- evm.TU.Gh_A03G0330
- evm.TU.Gh_D06G1084
- evm.TU.Gh_D02G0143
- evm.TU.Gh_D10G0019
- evm.TU.Gh_A07G1795
- evm.TU.Gh_A01G0351
- evm.TU.Gh_A09G0894
- evm.TU.Gh_D05G0926
- evm.TU.Gh_D07G0500
- evm.TU.Gh_A12G1067
- evm.TU.Gh_A11G2355
- evm.TU.Gh_A12G1958
- evm.TU.Gh_D12G1191
- evm.TU.Gh_A03G1506
- evm.TU.Gh_A12G1090
- evm.TU.Gh_A08G1908
- evm.TU.Gh_D03G1840
- evm.TU.Gh_D09G1902
- evm.TU.Gh_A13G0492
- evm.TU.Gh_D09G2481
- evm.TU.Gh_D05G3018
- evm.TU.Gh_D06G1953
- evm.TU.Gh_D13G2143
- evm.TU.Gh_D05G2072
- evm.TU.Gh_A09G2498
- evm.TU.Gh_A11G3142
- evm.TU.Gh_D12G2742
- evm.TU.Gh_A05G0979
- evm.TU.Gh_D05G1923
- evm.TU.Gh_D02G2228
- evm.TU.Gh_A01G1620
- evm.TU.Gh_D04G1855
- evm.TU.Gh_A03G1356
- evm.TU.Gh_D03G1356
- evm.TU.Gh_D11G0875
- evm.TU.Gh_D11G2076
- evm.TU.Gh_D10G1606
- evm.TU.Gh_A11G0610
- evm.TU.Gh_D08G2187
- evm.TU.Gh_A04G1134
- evm.TU.Gh_A09G0137
- evm.TU.Gh_D01G2013
- evm.TU.Gh_D07G0212
- evm.TU.Gh_D12G0678
- evm.TU.Gh_A11G0073
- evm.TU.Gh_D07G1356
- evm.TU.Gh_A02G0579
- evm.TU.Gh_A03G1531
- evm.TU.Gh_A07G1604
- evm.TU.Gh_D07G1775
- evm.TU.Gh_A06G1742
- evm.TU.Gh_A12G1518
- evm.TU.Gh_D03G0688
- evm.TU.Gh_D09G2420
- evm.TU.Gh_A12G2632
- evm.TU.Gh_A05G2890
- evm.TU.Gh_A02G1121
- evm.TU.Gh_A10G0415
- evm.TU.Gh_A01G1379
- evm.TU.Gh_A10G0735
- evm.TU.Gh_D11G0165
- evm.TU.Gh_A02G1532
- evm.TU.Gh_D06G1155
- evm.TU.Gh_D02G2073
- evm.TU.Gh_D11G1693
- evm.TU.Gh_A07G1910
- evm.TU.Gh_D08G2649
- evm.TU.Gh_D11G0170
- evm.TU.Gh_D05G2746
- evm.TU.Gh_D12G1919
- evm.TU.Gh_D10G1551
- evm.TU.Gh_Sca024701G01
- evm.TU.Gh_D05G1986
- evm.TU.Gh_A07G0758
- evm.TU.Gh_D09G0998
- evm.TU.Gh_D03G1708
- evm.TU.Gh_A10G2121
- evm.TU.Gh_A11G0275
- evm.TU.Gh_A10G1352
- evm.TU.Gh_A03G0410
- evm.TU.Gh_A05G2738
- evm.TU.Gh_A02G0477
- evm.TU.Gh_D02G1086
- evm.TU.Gh_A13G1345
- evm.TU.Gh_D08G2324
- evm.TU.Gh_D07G0931
- evm.TU.Gh_Sca005566G01
- evm.TU.Gh_A07G1177
- evm.TU.Gh_A05G3617
- evm.TU.Gh_A05G0361
- evm.TU.Gh_A08G1879
- evm.TU.Gh_D02G2371
- evm.TU.Gh_A10G2123
- evm.TU.Gh_D07G0749
- evm.TU.Gh_A05G1002
- evm.TU.Gh_D13G0049
- evm.TU.Gh_A11G3137
- evm.TU.Gh_A11G0168
- evm.TU.Gh_A11G0776
- evm.TU.Gh_A08G0111
- evm.TU.Gh_A01G0208
- evm.TU.Gh_A07G1801
- evm.TU.Gh_D09G0990
- evm.TU.Gh_A03G2028
- evm.TU.Gh_A03G2036
- evm.TU.Gh_A09G0846
- evm.TU.Gh_D12G2159
- evm.TU.Gh_A05G0150
- evm.TU.Gh_A07G0320
- evm.TU.Gh_D05G0477
- evm.TU.Gh_A08G0158
- evm.TU.Gh_A11G3267
- evm.TU.Gh_D05G0895
- evm.TU.Gh_D05G3834
- evm.TU.Gh_A09G1166
- evm.TU.Gh_A01G0345
- evm.TU.Gh_A10G0888
- evm.TU.Gh_D01G1622
- evm.TU.Gh_A02G0291
- evm.TU.Gh_D01G0565
- evm.TU.Gh_D13G1707
- evm.TU.Gh_A08G1243
- evm.TU.Gh_A12G0424
- evm.TU.Gh_D01G0196
- evm.TU.Gh_D07G1930
- evm.TU.Gh_D01G0957
- evm.TU.Gh_D05G0723
- evm.TU.Gh_A10G2035
- evm.TU.Gh_A11G0825
- evm.TU.Gh_D06G0390
- evm.TU.Gh_A02G1623
- evm.TU.Gh_D10G2613
- evm.TU.Gh_D11G1378
- evm.TU.Gh_D10G1498
- evm.TU.Gh_A10G1231
- evm.TU.Gh_A13G0350
- evm.TU.Gh_A12G1183
- evm.TU.Gh_A11G1334
- evm.TU.Gh_D11G0150
- evm.TU.Gh_D05G3042
- evm.TU.Gh_A08G0581
- evm.TU.Gh_D11G0181
- evm.TU.Gh_A03G0671
- evm.TU.Gh_A05G3999
- evm.TU.Gh_A03G1442
- evm.TU.Gh_A08G1664
- evm.TU.Gh_D11G0793
- evm.TU.Gh_D01G2118
- evm.TU.Gh_D07G2423
- evm.TU.Gh_A07G0214
- evm.TU.Gh_D08G0156
- evm.TU.Gh_D11G3387
- evm.TU.Gh_D11G0049
- evm.TU.Gh_A05G3251
- evm.TU.Gh_Sca004734G04
- evm.TU.Gh_D07G0464
- evm.TU.Gh_D06G2339
- evm.TU.Gh_A05G0885
- evm.TU.Gh_A05G1402
- evm.TU.Gh_D04G0043
- evm.TU.Gh_D02G0982
- evm.TU.Gh_D04G0470
- evm.TU.Gh_A10G1452
- evm.TU.Gh_A06G0131
- evm.TU.Gh_D10G1317
- evm.TU.Gh_D07G0297
- evm.TU.Gh_A11G3034
- evm.TU.Gh_D12G0361
- evm.TU.Gh_D07G1989
- evm.TU.Gh_D10G1147
- evm.TU.Gh_D12G1749
- evm.TU.Gh_A13G2001
- evm.TU.Gh_D11G2827
- evm.TU.Gh_A04G0819
- evm.TU.Gh_D01G1346
- evm.TU.Gh_A07G0697
- evm.TU.Gh_D02G0979
- evm.TU.Gh_A03G2106
- evm.TU.Gh_D06G1786
- evm.TU.Gh_D13G2294
- evm.TU.Gh_D10G1704
- evm.TU.Gh_A05G3663
- evm.TU.Gh_A03G0745
- evm.TU.Gh_A10G0668
- evm.TU.Gh_D09G0130
- evm.TU.Gh_A05G0564
- evm.TU.Gh_A05G2291
- evm.TU.Gh_A03G0757
- evm.TU.Gh_A03G2064
- evm.TU.Gh_A02G0914
- evm.TU.Gh_D02G2194
- evm.TU.Gh_D10G0320
- evm.TU.Gh_D13G1054
- evm.TU.Gh_A12G0036
- evm.TU.Gh_A07G0152
- evm.TU.Gh_D03G1205
- evm.TU.Gh_A11G1413
- evm.TU.Gh_D07G2403
- evm.TU.Gh_D12G0421
- evm.TU.Gh_D01G1991
- evm.TU.Gh_D02G1424
- evm.TU.Gh_A13G1706
- evm.TU.Gh_D05G3030
- evm.TU.Gh_D06G2235
- evm.TU.Gh_A09G0968
- evm.TU.Gh_D13G1038
- evm.TU.Gh_A05G3158
- evm.TU.Gh_D11G0184
- evm.TU.Gh_A13G0369
- evm.TU.Gh_D11G2693
- evm.TU.Gh_A01G1381
- evm.TU.Gh_A12G1475
- evm.TU.Gh_A07G1430
- evm.TU.Gh_A12G0359
- evm.TU.Gh_D03G0548
- evm.TU.Gh_D13G0009
- evm.TU.Gh_D12G1305
- evm.TU.Gh_D07G0296
- evm.TU.Gh_D01G0450
- evm.TU.Gh_A06G0810
- evm.TU.Gh_A12G1414
- evm.TU.Gh_D05G2241
- evm.TU.Gh_A13G2153
- evm.TU.Gh_A12G0717
- evm.TU.Gh_A06G1888
- evm.TU.Gh_D06G0282
- evm.TU.Gh_A03G0598
- evm.TU.Gh_D10G1695
- evm.TU.Gh_A07G0093
- evm.TU.Gh_D03G0278
- evm.TU.Gh_D09G0472
- evm.TU.Gh_D13G1945
- evm.TU.Gh_A03G1422
- evm.TU.Gh_A09G1670
- evm.TU.Gh_D06G1603
- evm.TU.Gh_A03G1300
- evm.TU.Gh_A11G0027
- evm.TU.Gh_D05G0781
- evm.TU.Gh_D11G2402
- evm.TU.Gh_Sca027989G01
- evm.TU.Gh_D13G1946
- evm.TU.Gh_D11G1199
- evm.TU.Gh_A13G1195
- evm.TU.Gh_A04G1232
- evm.TU.Gh_A12G0421
- evm.TU.Gh_A12G1609
- evm.TU.Gh_A02G0358
- evm.TU.Gh_D13G0093
- evm.TU.Gh_D03G1517
- evm.TU.Gh_D01G0838
- evm.TU.Gh_D05G3348
- evm.TU.Gh_A12G2293
- evm.TU.Gh_D07G0840
- evm.TU.Gh_D09G1842
- evm.TU.Gh_A06G0025
- evm.TU.Gh_D07G0729
- evm.TU.Gh_D12G0973
- evm.TU.Gh_D05G0933
- evm.TU.Gh_D10G1264
- evm.TU.Gh_A11G2814
- evm.TU.Gh_D05G1776
- evm.TU.Gh_D10G0554
- evm.TU.Gh_D08G0272
- evm.TU.Gh_D06G1335
- evm.TU.Gh_D01G2285
- evm.TU.Gh_D12G1600
- evm.TU.Gh_A01G1198
- evm.TU.Gh_A03G1933
- evm.TU.Gh_D03G1200
- evm.TU.Gh_A01G2147
- evm.TU.Gh_D10G0459
- evm.TU.Gh_D07G2099
- evm.TU.Gh_D03G0509
- evm.TU.Gh_A07G1309
- evm.TU.Gh_A11G2088
- evm.TU.Gh_D07G0826
- evm.TU.Gh_A11G0359
- evm.TU.Gh_A10G0195
- evm.TU.Gh_D04G0481
- evm.TU.Gh_A01G0632
- evm.TU.Gh_D11G1578
- evm.TU.Gh_A11G1869
- evm.TU.Gh_A03G1761
- evm.TU.Gh_D13G0808
- evm.TU.Gh_D07G1576
- evm.TU.Gh_D12G1051
- evm.TU.Gh_D11G1075
- evm.TU.Gh_D05G0214
- evm.TU.Gh_D09G0920
- evm.TU.Gh_A09G1757
- evm.TU.Gh_D09G1770
- evm.TU.Gh_A11G0156
- evm.TU.Gh_D01G0380
- evm.TU.Gh_A09G2276
- evm.TU.Gh_A01G0557
- evm.TU.Gh_A01G1435
- evm.TU.Gh_D08G1420
- evm.TU.Gh_A04G1032
- evm.TU.Gh_D02G1572
- evm.TU.Gh_D10G2298
- evm.TU.Gh_A06G1172
- evm.TU.Gh_A05G1780
- evm.TU.Gh_D11G2052
- evm.TU.Gh_D05G1300
- evm.TU.Gh_D06G0939
- evm.TU.Gh_A06G0682
- evm.TU.Gh_D08G2620
- evm.TU.Gh_A11G1864
- evm.TU.Gh_A02G0648
- evm.TU.Gh_D07G1870
- evm.TU.Gh_D05G0565
- evm.TU.Gh_A07G0657
- evm.TU.Gh_A07G0956
- evm.TU.Gh_D05G2981
- evm.TU.Gh_D12G2470
- evm.TU.Gh_D09G1849
- evm.TU.Gh_D10G2242
- evm.TU.Gh_D11G3015
- evm.TU.Gh_D02G1078
- evm.TU.Gh_D07G0060
- evm.TU.Gh_A07G2011
- evm.TU.Gh_D11G1575
- evm.TU.Gh_A10G1549
- evm.TU.Gh_A08G0912
- evm.TU.Gh_A13G0604
- evm.TU.Gh_D04G0135
- evm.TU.Gh_D10G0087
- evm.TU.Gh_D12G2511
- evm.TU.Gh_A09G1509
- evm.TU.Gh_A04G0305
- evm.TU.Gh_D05G3936
- evm.TU.Gh_D05G1432
- evm.TU.Gh_D10G1901
- evm.TU.Gh_D09G1854
- evm.TU.Gh_D10G0720
- evm.TU.Gh_A05G1675
- evm.TU.Gh_A07G0109
- evm.TU.Gh_D05G3770
- evm.TU.Gh_D03G0886
- evm.TU.Gh_D03G1819
- evm.TU.Gh_D09G1011
- evm.TU.Gh_D07G0269
- evm.TU.Gh_Sca004730G01
- evm.TU.Gh_A03G0285
- evm.TU.Gh_D12G2784
- evm.TU.Gh_A11G0721
- evm.TU.Gh_A11G3047
- evm.TU.Gh_A05G0814
- evm.TU.Gh_D11G1562
- evm.TU.Gh_A05G2155
- evm.TU.Gh_A11G0678
- evm.TU.Gh_A03G0735
- evm.TU.Gh_Sca090787G01
- evm.TU.Gh_D11G1306
- evm.TU.Gh_D02G1055
- evm.TU.Gh_A10G1271
- evm.TU.Gh_D02G0417
- evm.TU.Gh_D13G2512
- evm.TU.Gh_A08G0193
- evm.TU.Gh_A01G0050
- evm.TU.Gh_A05G3485
- evm.TU.Gh_D05G0223
- evm.TU.Gh_A10G1938
- evm.TU.Gh_D10G0074
- evm.TU.Gh_A10G0571
- evm.TU.Gh_A09G2126
- evm.TU.Gh_A10G0204
- evm.TU.Gh_A13G0345
- evm.TU.Gh_D02G1198
- evm.TU.Gh_D10G0310
- evm.TU.Gh_A12G0927
- evm.TU.Gh_D12G2430
- evm.TU.Gh_D02G1902
- evm.TU.Gh_D11G0725
- evm.TU.Gh_D08G2351
- evm.TU.Gh_D05G3065
- evm.TU.Gh_D12G1711
- evm.TU.Gh_D07G1035
- evm.TU.Gh_D11G1322
- evm.TU.Gh_A02G1716
- evm.TU.Gh_A05G2710
- evm.TU.Gh_A03G2065
- evm.TU.Gh_A08G1383
- evm.TU.Gh_D12G0443
- evm.TU.Gh_A06G1113
- evm.TU.Gh_D01G1119
- evm.TU.Gh_D06G0611
- evm.TU.Gh_D11G0477
- evm.TU.Gh_D05G1431
- evm.TU.Gh_D11G1794
- evm.TU.Gh_A05G0489
- evm.TU.Gh_A05G2423
- evm.TU.Gh_A05G0462
- evm.TU.Gh_D03G1488
- evm.TU.Gh_A08G2415
- evm.TU.Gh_A03G0848
- evm.TU.Gh_D08G0746
- evm.TU.Gh_D12G1641
- evm.TU.Gh_A10G1341
- evm.TU.Gh_D12G1050
- evm.TU.Gh_D02G0420
- evm.TU.Gh_D02G2071
- evm.TU.Gh_D09G1261
- evm.TU.Gh_D06G0128
- evm.TU.Gh_D11G0329
- evm.TU.Gh_D06G1533
- evm.TU.Gh_A03G0791
- evm.TU.Gh_A05G0478
- evm.TU.Gh_D11G1144
- evm.TU.Gh_A10G0115
- evm.TU.Gh_D09G2031
- evm.TU.Gh_A03G1639
- evm.TU.Gh_D02G1817
- evm.TU.Gh_A07G1568
- evm.TU.Gh_D12G0224
- evm.TU.Gh_A09G2240
- evm.TU.Gh_A01G0638
- evm.TU.Gh_A13G1614
- evm.TU.Gh_A09G0206
- evm.TU.Gh_A03G1140
- evm.TU.Gh_A13G1685
- evm.TU.Gh_D09G1765
- evm.TU.Gh_D04G1690
- evm.TU.Gh_A02G0007
- evm.TU.Gh_D08G0985
- evm.TU.Gh_D04G1189
- evm.TU.Gh_A11G1487
- evm.TU.Gh_A12G2523
- evm.TU.Gh_A11G2919
- evm.TU.Gh_A04G0737
- evm.TU.Gh_A03G0726
- evm.TU.Gh_D11G0966
- evm.TU.Gh_A10G1029
- evm.TU.Gh_A04G0781
- evm.TU.Gh_A11G0821
- evm.TU.Gh_A11G0823
- evm.TU.Gh_D02G0328
- evm.TU.Gh_D11G2403
- evm.TU.Gh_D13G0522
- evm.TU.Gh_A03G1511
- evm.TU.Gh_D10G2088
- evm.TU.Gh_D06G0789
- evm.TU.Gh_A01G1868
- evm.TU.Gh_A07G1514
- evm.TU.Gh_D08G0665
- evm.TU.Gh_A02G0769
- evm.TU.Gh_D02G1208
- evm.TU.Gh_D09G2088
- evm.TU.Gh_A05G2853
- evm.TU.Gh_D07G2006
- evm.TU.Gh_A13G1395
- evm.TU.Gh_A03G0536
- evm.TU.Gh_D05G2690
- evm.TU.Gh_A08G1137
- evm.TU.Gh_D10G1506
- evm.TU.Gh_A13G1048
- evm.TU.Gh_D07G0728
- evm.TU.Gh_D06G0746
- evm.TU.Gh_A10G0255
- evm.TU.Gh_A11G0171
- evm.TU.Gh_D06G1698
- evm.TU.Gh_A11G1025
- evm.TU.Gh_A13G1550
- evm.TU.Gh_D02G0605
- evm.TU.Gh_A03G1618
- evm.TU.Gh_D03G0992
- evm.TU.Gh_A10G1883
- evm.TU.Gh_D05G3100
- evm.TU.Gh_D04G0549
- evm.TU.Gh_A05G2407
- evm.TU.Gh_A11G2943
- evm.TU.Gh_D13G0888
- evm.TU.Gh_D10G2163
- evm.TU.Gh_A13G0340
- evm.TU.Gh_D07G2226
- evm.TU.Gh_D07G2329
- evm.TU.Gh_A05G1263
- evm.TU.Gh_D13G0451
- evm.TU.Gh_A13G1254
- evm.TU.Gh_D09G2141
- evm.TU.Gh_A06G0148
- evm.TU.Gh_D02G1202
- evm.TU.Gh_A05G0576
- evm.TU.Gh_A11G0045
- evm.TU.Gh_D06G1753
- evm.TU.Gh_A09G2426
- evm.TU.Gh_D02G0748
- evm.TU.Gh_D11G0938
- evm.TU.Gh_A06G0307
- evm.TU.Gh_A08G0808
- evm.TU.Gh_D04G1631
- evm.TU.Gh_D13G1877
- evm.TU.Gh_D07G1812
- evm.TU.Gh_D02G0598
- evm.TU.Gh_D07G0273
- evm.TU.Gh_D09G0575
- evm.TU.Gh_D03G1811
- evm.TU.Gh_Sca004768G07
- evm.TU.Gh_D11G0637
- evm.TU.Gh_A05G0968
- evm.TU.Gh_D02G1829
- evm.TU.Gh_D05G2976
- evm.TU.Gh_A03G2136
- evm.TU.Gh_D08G1911
- evm.TU.Gh_A12G0322
- evm.TU.Gh_A09G1895
- evm.TU.Gh_A13G1818
- evm.TU.Gh_A08G2458
- evm.TU.Gh_A08G1176
- evm.TU.Gh_A09G1822
- evm.TU.Gh_A08G1082
- evm.TU.Gh_D04G0594
- evm.TU.Gh_D01G0928
- evm.TU.Gh_A11G0335
- evm.TU.Gh_D08G1608
- evm.TU.Gh_D01G0216
- evm.TU.Gh_D06G0220
- evm.TU.Gh_A12G0117
- evm.TU.Gh_A06G1672
- evm.TU.Gh_A09G1450
- evm.TU.Gh_D02G2032
- evm.TU.Gh_A05G1815
- evm.TU.Gh_D13G2490
- evm.TU.Gh_D02G0375
- evm.TU.Gh_D08G0956
- evm.TU.Gh_A07G0444
- evm.TU.Gh_A13G2112
- evm.TU.Gh_D11G1944
- evm.TU.Gh_D02G0062
- evm.TU.Gh_A07G1805
- evm.TU.Gh_A13G2293
- evm.TU.Gh_D09G1565
- evm.TU.Gh_D11G1645
- evm.TU.Gh_A01G0984
- evm.TU.Gh_A11G1002
- evm.TU.Gh_A06G1322
- evm.TU.Gh_A07G0249
- evm.TU.Gh_D11G1598
- evm.TU.Gh_D08G2702
- evm.TU.Gh_A13G1344
- evm.TU.Gh_D12G2494
- evm.TU.Gh_D11G0726
- evm.TU.Gh_D12G1754
- evm.TU.Gh_A09G1583
- evm.TU.Gh_A02G0532
- evm.TU.Gh_D01G0646
- evm.TU.Gh_D03G0401
- evm.TU.Gh_A09G1261
- evm.TU.Gh_D07G0603
- evm.TU.Gh_A08G1226
- evm.TU.Gh_D12G2113
- evm.TU.Gh_D01G1487
- evm.TU.Gh_D10G2215
- evm.TU.Gh_D09G1866
- evm.TU.Gh_D13G0381
- evm.TU.Gh_A06G1330
- evm.TU.Gh_A05G2795
- evm.TU.Gh_A11G1702
- evm.TU.Gh_A02G1314
- evm.TU.Gh_A05G2551
- evm.TU.Gh_A03G1628
- evm.TU.Gh_D02G0775
- evm.TU.Gh_A10G1520
- evm.TU.Gh_A03G0786
- evm.TU.Gh_A08G0104
- evm.TU.Gh_A09G0554
- evm.TU.Gh_D09G1869
- evm.TU.Gh_A11G0554
- evm.TU.Gh_A07G1504
- evm.TU.Gh_D12G0051
- evm.TU.Gh_D02G0289
- evm.TU.Gh_A11G1044
- evm.TU.Gh_Sca006892G01
- evm.TU.Gh_A13G0888
- evm.TU.Gh_D06G1344
- evm.TU.Gh_D09G0231
- evm.TU.Gh_A09G0913
- evm.TU.Gh_A06G1235
- evm.TU.Gh_A03G1543
- evm.TU.Gh_D01G1251
- evm.TU.Gh_A10G2311
- evm.TU.Gh_D05G2167
- evm.TU.Gh_A04G0783
- evm.TU.Gh_D13G2029
- evm.TU.Gh_A04G1468
- evm.TU.Gh_D07G0534
- evm.TU.Gh_D12G0326
- evm.TU.Gh_D06G0184
- evm.TU.Gh_D08G1115
- evm.TU.Gh_A03G0370
- evm.TU.Gh_A03G1489
- evm.TU.Gh_A11G3100
- evm.TU.Gh_D06G2177
- evm.TU.Gh_D02G1390
- evm.TU.Gh_D10G1771
- evm.TU.Gh_A08G2044
- evm.TU.Gh_A07G0626
- evm.TU.Gh_D08G2437
- evm.TU.Gh_D05G2360
- evm.TU.Gh_A12G1613
- evm.TU.Gh_A06G0576
- evm.TU.Gh_A05G2019
- evm.TU.Gh_A11G1664
- evm.TU.Gh_A12G0602
- evm.TU.Gh_D04G0929
- evm.TU.Gh_A07G0157
- evm.TU.Gh_A12G0260
- evm.TU.Gh_D11G0471
- evm.TU.Gh_D11G3467
- evm.TU.Gh_D09G1496
- evm.TU.Gh_D12G0179
- evm.TU.Gh_A04G1411
- evm.TU.Gh_D07G1742
- evm.TU.Gh_A02G0362
- evm.TU.Gh_A11G1254
- evm.TU.Gh_A05G0154
- evm.TU.Gh_D04G1202
- evm.TU.Gh_D05G0752
- evm.TU.Gh_D07G0153
- evm.TU.Gh_A09G0853
- evm.TU.Gh_A03G1071
- evm.TU.Gh_A05G0059
- evm.TU.Gh_D05G3070
- evm.TU.Gh_A12G2600
- evm.TU.Gh_A11G0761
- evm.TU.Gh_A02G0259
- evm.TU.Gh_D03G0562
- evm.TU.Gh_A06G0950
- evm.TU.Gh_D05G2260
- evm.TU.Gh_A12G0194
- evm.TU.Gh_A03G1098
- evm.TU.Gh_A11G0408
- evm.TU.Gh_D05G3252
- evm.TU.Gh_A03G1528
- evm.TU.Gh_D02G0472
- evm.TU.Gh_D05G1996
- evm.TU.Gh_D07G1371
- evm.TU.Gh_A05G0428
- evm.TU.Gh_A12G2108
- evm.TU.Gh_A08G2290
- evm.TU.Gh_D11G1058
- evm.TU.Gh_D13G1884
- evm.TU.Gh_D05G0383
- evm.TU.Gh_D01G2119
- evm.TU.Gh_D09G2294
- evm.TU.Gh_D13G0299
- evm.TU.Gh_D01G0076
- evm.TU.Gh_D05G2000
- evm.TU.Gh_A08G1120
- evm.TU.Gh_A03G0236
- evm.TU.Gh_D04G0600
- evm.TU.Gh_A11G1642
- evm.TU.Gh_D01G1313
- evm.TU.Gh_A07G1804
- evm.TU.Gh_D12G1534
- evm.TU.Gh_A04G1368
- evm.TU.Gh_D08G1630
- evm.TU.Gh_D08G1953
- evm.TU.Gh_A04G1200
- evm.TU.Gh_A05G3992
- evm.TU.Gh_A07G2362
- evm.TU.Gh_D07G1072
- evm.TU.Gh_D09G1805
- evm.TU.Gh_D12G1747
- evm.TU.Gh_D12G1546
- evm.TU.Gh_D08G2382
- evm.TU.Gh_D11G2241
- evm.TU.Gh_D13G2291
- evm.TU.Gh_D05G1931
- evm.TU.Gh_A03G0193
- evm.TU.Gh_D08G1642
- evm.TU.Gh_A08G1347
- evm.TU.Gh_A10G0662
- evm.TU.Gh_D07G0023
- evm.TU.Gh_Sca005978G01
- evm.TU.Gh_D05G1729
- evm.TU.Gh_D13G1729
- evm.TU.Gh_A08G1907
- evm.TU.Gh_A06G0085
- evm.TU.Gh_A09G0469
- evm.TU.Gh_A05G1554
- evm.TU.Gh_A08G0316
- evm.TU.Gh_D07G1872
- evm.TU.Gh_A08G1780
- evm.TU.Gh_D08G0414
- evm.TU.Gh_A11G0835
- evm.TU.Gh_D12G2552
- evm.TU.Gh_D02G1428
- evm.TU.Gh_A07G0909
- evm.TU.Gh_D02G0989
- evm.TU.Gh_A05G1952
- evm.TU.Gh_A01G0524
- evm.TU.Gh_A08G0694
- evm.TU.Gh_D01G0537
- evm.TU.Gh_A02G0578
- evm.TU.Gh_A06G1092
- evm.TU.Gh_D06G1554
- evm.TU.Gh_A10G1628
- evm.TU.Gh_D03G0420
- evm.TU.Gh_D03G1188
- evm.TU.Gh_A09G2318
- evm.TU.Gh_A05G2928
- evm.TU.Gh_D02G2338
- evm.TU.Gh_D09G0477
- evm.TU.Gh_D11G0978
- evm.TU.Gh_D06G1341
- evm.TU.Gh_D05G0174
- evm.TU.Gh_D05G2180
- evm.TU.Gh_D11G0484
- evm.TU.Gh_A08G0315
- evm.TU.Gh_A05G1317
- evm.TU.Gh_A12G2722
- evm.TU.Gh_A02G0320
- evm.TU.Gh_D12G0217
- evm.TU.Gh_D04G1099
- evm.TU.Gh_D09G1609
- evm.TU.Gh_D08G0415
- evm.TU.Gh_A08G0314
- evm.TU.Gh_A08G2417
- evm.TU.Gh_A02G0311
- evm.TU.Gh_A05G3818
- evm.TU.Gh_D05G0442
- evm.TU.Gh_A04G0582
- evm.TU.Gh_A01G2049
- evm.TU.Gh_D02G0733
- evm.TU.Gh_D07G2084
- evm.TU.Gh_A02G0689
- evm.TU.Gh_A10G2169
- evm.TU.Gh_A03G0639
- evm.TU.Gh_D02G1553
- evm.TU.Gh_A04G1402
- evm.TU.Gh_D08G2126
- evm.TU.Gh_Sca011527G01
- evm.TU.Gh_A03G1124
- evm.TU.Gh_A12G2298
- evm.TU.Gh_D01G1679
- evm.TU.Gh_A08G1834
- evm.TU.Gh_A11G0419
- evm.TU.Gh_D08G2192
- evm.TU.Gh_A01G1439
- evm.TU.Gh_D13G0029
- evm.TU.Gh_D10G2455
- evm.TU.Gh_D11G0160
- evm.TU.Gh_D11G2791
- evm.TU.Gh_D01G0585
- evm.TU.Gh_A02G0862
- evm.TU.Gh_D09G0943
- evm.TU.Gh_D02G0229
- evm.TU.Gh_D09G2443
- evm.TU.Gh_A01G0925
- evm.TU.Gh_D09G0135
- evm.TU.Gh_A02G0258
- evm.TU.Gh_D05G0539
- evm.TU.Gh_D10G2419
- evm.TU.Gh_A13G1763
- evm.TU.Gh_D05G0826
- evm.TU.Gh_A09G0972
- evm.TU.Gh_A04G0636
- evm.TU.Gh_D11G2121
- evm.TU.Gh_A05G1716
- evm.TU.Gh_D06G0684
- evm.TU.Gh_D05G1908
- evm.TU.Gh_D04G0606
- evm.TU.Gh_A09G1038
- evm.TU.Gh_D05G1916
- evm.TU.Gh_A07G1868
- evm.TU.Gh_D01G2015
- evm.TU.Gh_A13G1774
- evm.TU.Gh_D05G1621
- evm.TU.Gh_D11G2792
- evm.TU.Gh_D07G2010
- evm.TU.Gh_A12G0470
- evm.TU.Gh_D02G2437
- evm.TU.Gh_D12G1232
- evm.TU.Gh_A10G2115
- evm.TU.Gh_D08G1166
- evm.TU.Gh_A03G1211
- evm.TU.Gh_D09G0953
- evm.TU.Gh_A12G2673
- evm.TU.Gh_A11G2972
- evm.TU.Gh_A11G0630
- evm.TU.Gh_A13G1012
- evm.TU.Gh_A08G0956
- evm.TU.Gh_D01G1640
- evm.TU.Gh_D12G1820
- evm.TU.Gh_A05G3948
- evm.TU.Gh_D02G2086
- evm.TU.Gh_D07G0692
- evm.TU.Gh_A13G2055
- evm.TU.Gh_D02G1271
- evm.TU.Gh_A11G2471
- evm.TU.Gh_D06G0579
- evm.TU.Gh_D11G3296
- evm.TU.Gh_D03G1334
- evm.TU.Gh_A08G1032
- evm.TU.Gh_D12G1389
- evm.TU.Gh_A08G0937
- evm.TU.Gh_D06G1966
- evm.TU.Gh_D05G1455
- evm.TU.Gh_A12G2201
- evm.TU.Gh_D11G0632
- evm.TU.Gh_A01G1773
- evm.TU.Gh_D12G0146
- evm.TU.Gh_A03G1497
- evm.TU.Gh_D12G2301
- evm.TU.Gh_D06G2346
- evm.TU.Gh_A08G2141
- evm.TU.Gh_A06G1477
- evm.TU.Gh_D01G1755
- evm.TU.Gh_A04G1260
- evm.TU.Gh_D01G1033
- evm.TU.Gh_D12G2028
- evm.TU.Gh_A06G0179
- evm.TU.Gh_D05G0407
- evm.TU.Gh_A12G0518
- evm.TU.Gh_D02G1949
- evm.TU.Gh_A05G3490
- evm.TU.Gh_D02G0769
- evm.TU.Gh_A08G1061
- evm.TU.Gh_A05G1283
- evm.TU.Gh_A11G2472
- evm.TU.Gh_D12G2746
- evm.TU.Gh_A05G3044
- evm.TU.Gh_A03G1376
- evm.TU.Gh_A11G0147
- evm.TU.Gh_A11G2910
- evm.TU.Gh_A11G0792
- evm.TU.Gh_A04G0544
- evm.TU.Gh_A06G1433
- evm.TU.Gh_D01G2360
- evm.TU.Gh_D06G1814
- evm.TU.Gh_A07G2307
- evm.TU.Gh_Sca006973G01
- evm.TU.Gh_A11G0308
- evm.TU.Gh_D05G0081
- evm.TU.Gh_D05G2150
- evm.TU.Gh_D02G1511
- evm.TU.Gh_A05G1428
- evm.TU.Gh_D11G1435
- evm.TU.Gh_D05G2011
- evm.TU.Gh_A11G2865
- evm.TU.Gh_D12G0503
- evm.TU.Gh_D01G0958
- evm.TU.Gh_A03G1426
- evm.TU.Gh_D10G0987
- evm.TU.Gh_D05G3710
- evm.TU.Gh_A13G2108
- evm.TU.Gh_A01G0537
- evm.TU.Gh_A05G0811
- evm.TU.Gh_D04G1266
- evm.TU.Gh_D05G1351
- evm.TU.Gh_A12G1663
- evm.TU.Gh_A08G1292
- evm.TU.Gh_A06G0031
- evm.TU.Gh_D11G1515
- evm.TU.Gh_D05G2913
- evm.TU.Gh_A06G0709
- evm.TU.Gh_D08G1568
- evm.TU.Gh_A03G1596
- evm.TU.Gh_D05G3363
- evm.TU.Gh_D09G0386
- evm.TU.Gh_D05G2957
- evm.TU.Gh_D13G0709
- evm.TU.Gh_A02G1219
- evm.TU.Gh_D12G2684
- evm.TU.Gh_D08G0109
- evm.TU.Gh_D11G0458
- evm.TU.Gh_A03G1611
- evm.TU.Gh_D07G0864
- evm.TU.Gh_A10G0004
- evm.TU.Gh_A10G0238
- evm.TU.Gh_A01G0898
- evm.TU.Gh_D09G0839
- evm.TU.Gh_A05G1008
- evm.TU.Gh_D09G0993
- evm.TU.Gh_D02G0732
- evm.TU.Gh_A12G1855
- evm.TU.Gh_D11G3473
- evm.TU.Gh_D11G2184
- evm.TU.Gh_A11G0394
- evm.TU.Gh_D13G1259
- evm.TU.Gh_D09G1163
- evm.TU.Gh_A06G0941
- evm.TU.Gh_D09G2442
- evm.TU.Gh_D11G0391
- evm.TU.Gh_A07G0015
- evm.TU.Gh_D13G2263
- evm.TU.Gh_D02G0671
- evm.TU.Gh_D03G1235
- evm.TU.Gh_A02G0744
- evm.TU.Gh_D13G2124
- evm.TU.Gh_A03G2086
- evm.TU.Gh_D07G2341
- evm.TU.Gh_D05G2063
- evm.TU.Gh_D03G0311
- evm.TU.Gh_A09G1677
- evm.TU.Gh_D08G1587
- evm.TU.Gh_A07G0802

Cell type: Epidermis, ovule
